# EMP3
Organism: Homo sapiens
Identifier: P54852
Protein name: Epithelial membrane protein 3

Regulation collected from pathway and interaction resources:
Binding partners, no direction known: EDA [HuRI, IntAct; PMID 25416956, 31515488, 32296183]; KLRC1 [HuRI, IntAct; PMID 32296183]

Intercellular roles and location: cell surface, transmembrane